ModelSEED biochemistry: compounds

N6-[(Indol-3-yl)acetyl]-L-lysine (cpd02588): formula C16H21N3O3, charge 0, mass 303.0; SMILES [NH3+][C@@H](CCCCNC(=O)Cc1c[nH]c2ccccc12)C(=O)[O-]; InChIKey FKIGOUKDKBOZID-ZDUSSCGKSA-N; synonyms (2S)-2-ammonio-6-[(1H-indol-3-ylacetyl)amino]hexanoate; (2S)-2-azaniumyl-6-[(1H-indol-3-ylacetyl)amino]hexanoate; N6-[(Indole-3-yl)acetyl]-L-lysine; N(6)-[(Indol-3-yl)acetyl]-L-lysine; N(6)-[(indole-3-yl)acetyl]-L-lysine; KEGG C04211; MetaCyc CPD-1061; ChEBI 58105; reaction: ATP + L-Lysine + Indoleacetate <=> ADP + Phosphate + H+ + N6-[(Indol-3-yl)acetyl]-L-lysine (rxn02221)
3',5'-Cyclic nucleotide (cpd02589): formula C5H7O6PR, charge -1, mass 195.0; SMILES *[C@@H]1O[C@@H]2COP(=O)([O-])O[C@H]2[C@H]1O; synonyms Nucleoside 3',5'-cyclic phosphate; KEGG C04212; reaction: H2O + 3',5'-Cyclic nucleotide <=> H+ + Nucleoside 5'-phosphate (rxn02334)
alpha,alpha'-Trehalose 6-mycolate (cpd02592): formula C44H82O13, charge 0, mass 818.0; SMILES CCCCCC/C=C/CCCCCCCC(O)C(CCCCCCCCCCCCCC)C(=O)OC[C@H]1O[C@H](O[C@H]2O[C@H](CO)[C@@H](O)[C@H](O)[C@H]2O)[C@H](O)[C@@H](O)[C@@H]1O; InChIKey DIYJLQPZULMTGY-HNBCZZSGSA-N; synonyms 6-O-[(11E)-3-hydroxy-2-tetradecyloctadec-11-enoyl]-alpha-D-glucopyranosyl alpha-D-glucopyranoside; alpha, alpha'-trehalose 6-alpha-mycolate; alpha, alpha'-trehalose 6-mycolate; trehalose 6-alpha-monomycolate; trehalose 6-monomycolate; trehalose-mono-alpha-mycolate; trehalose-mono-mycolate; KEGG C04218; ChEBI 18234; reaction: 2 alpha,alpha'-Trehalose 6-mycolate <=> TRHL + alpha,alpha'-Trehalose 6,6'-bismycolate (rxn05015)
trans-1,2-Dihydrobenzene-1,2-diol (cpd02594): formula C6H8O2, charge 0, mass 112.0; SMILES O[C@@H]1C=CC=C[C@H]1O; InChIKey YDRSQRPHLBEPTP-PHDIDXHHSA-N; synonyms (1R,2R)-1,2-dihydrobenzene-1,2-diol; (1R,2R)-cyclohexa-3,5-diene-1,2-diol; KEGG C04221; MetaCyc CPD-289; ChEBI 10702; reaction: NADP + trans-1,2-Dihydrobenzene-1,2-diol => NADPH + H+ + Catechol (rxn00585)
(+/-)-6-Hydroxy-3-oxo-alpha-ionone (cpd02596): formula C13H18O3, charge 0, mass 222.0; SMILES CC(=O)/C=C/C1(O)C(C)=CC(=O)CC1(C)C; InChIKey JJRYPZMXNLLZFH-AATRIKPKSA-N; KEGG C04223; reaction: NAD + (+/-)-6-Hydroxy-3-oxo-alpha-ionol <=> NADH + H+ + (+/-)-6-Hydroxy-3-oxo-alpha-ionone (rxn03053)
Indole propanol phosphate (cpd02600): formula C11H12NO4P, charge -2, mass 254.0; SMILES O=P([O-])([O-])OCCCc1c[nH]c2ccccc12; InChIKey NKEZSFZOUIIZFL-UHFFFAOYSA-L; synonyms 1-(Indol-3-yl)propanol 3-phosphate; 1-(indol-3-yl)propanol 3-phosphate; 3-(1H-indol-3-yl)propyl dihydrogen phosphate; 3-(indol-3-yl)propyl phosphate; Indolepropanol phosphate; indole-3-propanol phosphate; indolepropanol phosphate; KEGG C04229; MetaCyc CPD-12164
2-Carboxy-D-arabinitol 1-phosphate (cpd02604): formula C6H10O10P, charge -3, mass 274.0; SMILES O=C([O-])C(O)(COP(=O)([O-])[O-])[C@H](O)[C@H](O)CO; InChIKey UJTMIRNFEXKGMS-ZMIZWQJLSA-K; synonyms 2-C-((phosphooxy)methyl)-D-ribonic acid; 2-C-[(phosphonooxy)methyl]-D-ribonate; 2-Carboxyarabinitol 1-phosphate; 2-carboxy-D-arabinitol-1-phosphate; 2-carboxyarabinitol 1-phosphate; 2-carboxylato-D-arabinitol 1-phosphate; 2-carboxylato-D-arabinitol 1-phosphate trianion; D-Ribonic acid, 2-C-((phosphonooxy)methyl)-; KEGG C04234; MetaCyc 2-CARBOXY-D-ARABINITOL-1-PHOSPHATASE; ChEBI 58185; reaction: H2O + 2-Carboxy-D-arabinitol 1-phosphate => Phosphate + 2-Carboxy-D-arabinitol (rxn02909)
3-Hydroxy-3-methyl-2-oxopentanoate (cpd02606): formula C6H9O4, charge -1, mass 145.0; SMILES CCC(C)(O)C(=O)C(=O)[O-]; InChIKey YJVOWRAWFXRESP-UHFFFAOYSA-M; synonyms 2-keto-3-hydroxy-3-methylvalerate; 3-Hydroxy-3-methyl-2-oxopentanoic acid; alpha-keto-beta-hydroxy-beta-methylvalerate; KEGG C04237; MetaCyc CPD-12013; BiGG 3hmop; reaction: 2-Aceto-2-hydroxybutanoate <=> 3-Hydroxy-3-methyl-2-oxopentanoate (rxn21356)
5-Fluorodeoxyuridine monophosphate (cpd02607): formula C9H10FN2O8P, charge -2, mass 325.0; SMILES O=c1[nH]c(=O)n([C@H]2C[C@H](O)[C@@H](COP(=O)([O-])[O-])O2)cc1F; InChIKey HFEKDTCAMMOLQP-RRKCRQDMSA-L; synonyms 2-fluoro-2-deoxy-uridine 5-monophosphate; dUflMP; KEGG C04242; MetaCyc CPD0-2081; reaction: ATP + Floxuridine <=> ADP + H+ + 5-Fluorodeoxyuridine monophosphate (rxn11761)
Amino acid(Tyr-, Trp-, Phe-, Leu-) (cpd02609): formula C35H47N5O9, charge 0, mass 677.0; SMILES CC(C)CC([NH3+])C(=O)[O-].[NH3+]C(Cc1c[nH]c2ccccc12)C(=O)[O-].[NH3+]C(Cc1ccc(O)cc1)C(=O)[O-].[NH3+]C(Cc1ccccc1)C(=O)[O-]; InChIKey OCPCGTMWPUCGIE-UHFFFAOYSA-N; KEGG C04245
S-(4-Bromophenyl)-mercaptopyruvate (cpd02614): formula C9H6BrO3S, charge -1, mass 274.0; SMILES O=C([O-])C(=O)CSc1ccc(Br)cc1; InChIKey QJDFZNIKGFGPCR-UHFFFAOYSA-M; synonyms 3-((4-bromophenyl)sulfanyl)-2-oxopropanoate; 3-(4-bromophenyl)sulfanyl-2-oxo-propanoic acid; 3-[(4-bromophenyl)sulfanyl]-2-oxopropanoate; S-(4-bromophenyl)sulfanylpyruvate; KEGG C04264; MetaCyc S-4-BROMOPHENYL-MERCAPTOPYRUVATE; ChEBI 17468; reaction: 2-Oxoglutarate + S-(4-Bromophenyl)-L-cysteine <=> L-Glutamate + S-(4-Bromophenyl)-mercaptopyruvate (rxn03013)
alpha,alpha'-Trehalose 6-palmitate (cpd02615): formula C28H52O12, charge 0, mass 580.0; SMILES CCCCCCCCCCCCCCCC(=O)OC[C@H]1O[C@H](O[C@H]2O[C@H](CO)[C@@H](O)[C@H](O)[C@H]2O)[C@H](O)[C@@H](O)[C@@H]1O; InChIKey VNHFMAKRYDWMAF-FJUFGMPQSA-N; KEGG C04265
(S)-Mandelonitrile beta-D-glucoside (cpd02620): formula C14H17NO6, charge 0, mass 295.0; SMILES N#C[C@@H](O[C@@H]1O[C@H](CO)[C@@H](O)[C@H](O)[C@H]1O)c1ccccc1; InChIKey ZKSZEJFBGODIJW-YOVYLDAJSA-N; synonyms (S)-prunasin; prulaurasin; sambunigrin; KEGG C04273; MetaCyc CPD-20541
EPNP (cpd02621): formula C9H9NO4, charge 0, mass 195.0; SMILES O=[N+]([O-])c1ccc(OCC2CO2)cc1; InChIKey FPIGOBKNDYAZTP-UHFFFAOYSA-N; synonyms 1,2-Epoxy-3-(p-Nitrophenoxy)propane; KEGG C04274
1,8-Diazacyclotetradecane-2,9-dione (cpd02623): formula C12H22N2O2, charge 0, mass 226.0; SMILES O=C1CCCCCNC(=O)CCCCCN1; InChIKey HERSSAVMHCMYSQ-UHFFFAOYSA-N; synonyms 6-aminohexanoate cyclic dimer; Acd; KEGG C04277; MetaCyc CPD-3921; ChEBI 16968; reaction: H2O + 1,8-Diazacyclotetradecane-2,9-dione <=> N-(6-Aminohexanoyl)-6-aminohexanoate (rxn02468)
2'-Deoxyribonucleoside triphosphate (cpd02627): formula C5H9O12P3R, charge -3, mass 355.0; SMILES *[C@H]1C[C@H](O)[C@@H](COP(=O)([O-])OP(=O)([O-])OP(=O)([O-])O)O1; KEGG C04283; reaction: H2O + 2'-Deoxyribonucleoside triphosphate + trdox <=> Ribonucleoside triphosphate + trdrd (rxn06648)
3,5-Dibromo-4-hydroxyphenylpyruvate (cpd02629): formula C9H5Br2O4, charge -1, mass 336.0; SMILES O=C([O-])C(=O)Cc1cc(Br)c(O)c(Br)c1; InChIKey NJXFZTOQSMPMRY-UHFFFAOYSA-M; KEGG C04285
3,5-Dinitro-4-hydroxyphenylpyruvate (cpd02630): formula C9H4N2O8, charge -2, mass 268.0; SMILES O=C([O-])C(=O)Cc1cc([N+](=O)[O-])c([O-])c([N+](=O)[O-])c1; InChIKey AIXYOVZVCBPJAR-UHFFFAOYSA-L; synonyms dinitro-4-hydroxyphenylpyruvate; KEGG C04286; MetaCyc DINITRO-4-HYDROXYPHENYLPYRUVATE
Estradiol-17alpha 3-D-glucuronoside (cpd02640): formula C24H31O8, charge -1, mass 447.0; SMILES C[C@]12CC[C@@H]3c4ccc(O[C@H]5O[C@H](C(=O)[O-])[C@@H](O)[C@H](O)[C@H]5O)cc4CC[C@H]3[C@@H]1CC[C@H]2O; InChIKey MUOHJTRCBBDUOW-QAGYXGDRSA-M; synonyms estradiol-17-alpha-3-D-glucuronoside; KEGG C04300; MetaCyc ESTRADIOL-ETCETERA-GLUCURONOSIDE; reaction: UDP-N-acetylglucosamine + Estradiol-17alpha 3-D-glucuronoside <=> UDP + H+ + 17alpha-(N-Acetyl-D-glucosaminyl)-estradiol 3-D-glucuronoside (rxn03076)
N(alpha)-t-Butoxycarbonyl-L-leucine (cpd02641): formula C11H20NO4, charge -1, mass 230.0; SMILES CC(C)C[C@H](NC(=O)OC(C)(C)C)C(=O)[O-]; InChIKey MDXGYYOJGPFFJL-QMMMGPOBSA-M; KEGG C04301
P1,P2-Bis(5'-adenosyl) triphosphate (cpd02644): formula C20H24N10O16P3, charge -3, mass 753.0; SMILES Nc1ncnc2c1ncn2[C@@H]1O[C@H](COP(=O)([O-])OP(=O)(OC[C@H]2O[C@@H](n3cnc4c(N)ncnc43)[C@H](O)[C@@H]2O)OP(=O)([O-])[O-])[C@@H](O)[C@H]1O; InChIKey ARWCWVFBZSAGRB-UWWQKWQGSA-K; KEGG C04307; reaction: H2O + P1,P2-Bis(5'-adenosyl) triphosphate => ADP + AMP + 2 H+ (rxn00135)
Phosphoenol-4-deoxy-3-tetrulosonate (cpd02645): formula C4H5O7P, charge -2, mass 196.0; SMILES C=C(OP(=O)([O-])O)C(O)C(=O)[O-]; InChIKey FPQJGWWGSNGINK-UHFFFAOYSA-L; KEGG C04309; reaction: H2O + Phosphoenol-4-deoxy-3-tetrulosonate => H+ + 3-Phospho-D-erythronate (rxn02936)
(1-Hydroxycyclohexan-1-yl)acetyl-CoA (cpd02648): formula C29H44N7O18P3S, charge -4, mass 904.0; SMILES CC(C)(COP(=O)([O-])OP(=O)([O-])OC[C@H]1O[C@@H](n2cnc3c(N)ncnc32)[C@H](O)[C@@H]1OP(=O)([O-])[O-])[C@@H](O)C(=O)NCCC(=O)NCCSC(=O)CC1(O)CCCCC1; InChIKey PWNCFVRYBIYOCK-SVHODSNWSA-J; synonyms 3'-phosphonatoadenosine 5'-{3-[(3R)-3-hydroxy-4-({3-[(2-{[(1-hydroxycyclohexyl)acetyl]sulfanyl}ethyl)amino]-3-oxopropyl}amino)-2,2-dimethyl-4-oxobutyl]diphosphate}; KEGG C04316; MetaCyc CPD-625; ChEBI 57311; reaction: (1-Hydroxycyclohexan-1-yl)acetyl-CoA <=> Acetyl-CoA + Cyclohexanone (rxn01599)
3,5-Dichloro-4-hydroxyphenylpyruvate (cpd02652): formula C9H4Cl2O4, charge -2, mass 246.0; SMILES O=C([O-])C(=O)Cc1cc(Cl)c([O-])c(Cl)c1; InChIKey NPVWMTXVBADMFC-UHFFFAOYSA-L; KEGG C04323
2,1' dianhydride (cpd02657): formula C12H20O10, charge 0, mass 324.0; SMILES OC[C@H]1O[C@@]2(CO[C@]3(CO2)O[C@H](CO)[C@@H](O)[C@@H]3O)[C@@H](O)[C@@H]1O; InChIKey DKOQIDXJOZQKIG-IYDDCBTQSA-N; synonyms Bis-D-fructose 2',1:2,1'-dianhydride; Di-D-fructose 1,2'; Di-D-fructose 1,2'-2,1' dianhydride; Difructose anhydride I; bis-D-fructose 2',1:2,1'-dianhydride; KEGG C04333; ChEBI 17618; reaction: Inulobiose => H2O + 2,1' dianhydride (rxn02615)
N(alpha)-Benzyloxycarbonyl-L-leucine (cpd02658): formula C14H18NO4, charge -1, mass 264.0; SMILES CC(C)C[C@H](NC(=O)OCc1ccccc1)C(=O)[O-]; InChIKey USPFMEKVPDBMCG-LBPRGKRZSA-M; synonyms N-benzyloxycarbonyl-L-leucinate; N-benzyloxycarbonyl-L-leucine; KEGG C04335; MetaCyc CPD-199; ChEBI 58558; reaction: H2O + H+ + N(alpha)-Benzyloxycarbonyl-L-leucine => CO2 + L-Leucine + Phenylcarbinol (rxn01854)
N-Glycolyl-D-mannosamine 6-phosphate (cpd02659): formula C8H14NO10P, charge -2, mass 316.0; SMILES O=C(CO)N[C@H]1[C@@H](O)[C@H](O)[C@@H](COP(=O)([O-])[O-])O[C@H]1O; InChIKey VKPOEZPMXKUZBS-BOSCHMPASA-L; KEGG C04336
Ngamma-Nitro-L-arginine methyl ester (cpd02660): formula C7H17N5O4, charge 2, mass 235.0; SMILES COC(=O)[C@@H]([NH3+])CCC[NH+]=C(N)N[N+](=O)[O-]; InChIKey KCWZGJVSDFYRIX-YFKPBYRVSA-P; synonyms N(G)-Nitro-L-arginine methyl ester; N(omega)-Nitro-L-arginine methyl ester; KEGG C04337
1-(3,4-Dimethylphenyl)ethane-1,2-diol (cpd02669): formula C10H14O2, charge 0, mass 166.0; SMILES Cc1ccc(C(O)CO)cc1C; InChIKey KVNYZDJRJUBWOJ-UHFFFAOYSA-N; MetaCyc 1-34-DIMETHYLPHENYLETHANE-12-DIOL; reaction: H2O2 + 1,2-Bis(3,4-dimethoxyphenyl)propane-1,3-diol => 4 H2O + Veratraldehyde + 1-(3,4-Dimethylphenyl)ethane-1,2-diol (rxn03083)
3-(2-Carboxyethenyl)-cis,cis-muconate (cpd02672): formula C9H5O6, charge -3, mass 209.0; SMILES O=C([O-])C=C(/C=C\C(=O)[O-])/C=C\C(=O)[O-]; InChIKey WKDXBDTUVVLFQV-CCAGOZQPSA-K; synonyms (2Z,5Z)-4-(carboxylatomethylidene)hepta-2,5-dienedioate; 3-(2-carboxylatoethenyl)-cis,cis-muconate trianion; KEGG C04366; MetaCyc CPD-1069; ChEBI 57713; reaction: O2 + Caffeate => 2 H+ + 3-(2-Carboxyethenyl)-cis,cis-muconate (rxn02413)
3-(3,5-Diiodo-4-hydroxyphenyl)lactate (cpd02673): formula C9H7I2O4, charge -1, mass 433.0; SMILES O=C([O-])C(O)Cc1cc(I)c(O)c(I)c1; InChIKey ZPJHINFPRQWKIH-UHFFFAOYSA-M; synonyms 2-hydroxy-3-(4-hydroxy-3,5-diiodophenyl)propanoate; 3-(4-hydroxy-3,5-diiodophenyl)lactate anion; beta-(3,5-diiodo-4-hydroxyphenyl)lactate; diiodo-4-hydroxyphenyl-lactate; KEGG C04367; MetaCyc DIIODO-HYDROXYPHENYL-LACTATE; ChEBI 57647; reaction: NAD + 3-(3,5-Diiodo-4-hydroxyphenyl)lactate <=> NADH + H+ + 3,5-Diiodo-4-hydroxyphenylpyruvate (rxn02459)
3-Mercapto-2-mercaptomethylpropanoate (cpd02675): formula C4H7O2S2, charge -1, mass 151.0; SMILES O=C([O-])C(CS)CS; InChIKey KRHAHEQEKNJCSD-UHFFFAOYSA-M; synonyms 3,3'-bis(sulfanyl)isobutanoate; 3-mercapto-2-mercaptomethylpropanoate anion; 3-sulfanyl-2-(sulfanylmethyl)propanoate; dihydroasparagusate; dihydroasparagusic acid; KEGG C04371; MetaCyc 3-MERCAPTO-2-MERCAPTOMETHYLPROPANOATE, CPD-23672; ChEBI 58322; reaction: NADH + H+ + Asparagusate <=> NAD + 3-Mercapto-2-mercaptomethylpropanoate (rxn02668)